acalisib
Type: synthetic organic

Targets:
- phosphatidylinositol-4,5-bisphosphate 3-kinase catalytic subunit alpha [PIK3CA] (inhibitor, inhibition; pIC50 5.3; human; PMID 24133210)
- phosphatidylinositol-4,5-bisphosphate 3-kinase catalytic subunit beta [PIK3CB] (inhibitor, inhibition; pIC50 5.5; human; PMID 24133210)
- phosphatidylinositol-4,5-bisphosphate 3-kinase catalytic subunit delta [PIK3CD] (inhibitor, inhibition, selective; pIC50 7.9; human; PMID 24133210)
- phosphatidylinositol-4,5-bisphosphate 3-kinase catalytic subunit gamma [PIK3CG] (inhibitor, inhibition; pIC50 5.9; human; PMID 24133210)